Endothelial cells become dysfunctional in high glucose environments, which is connected to glucose metabolism and transport
Endothelial response to glucose: dysfunction, metabolism, and transport. Alisa Morss Clyne. Biochem Soc Trans. ;49(1):313-325. PMC7920920, F1

In normal glucose, endothelial cells take up glucose from the blood via glucose transporters (GLUT) and sodium-glucose cotransporters (SGLT). Glucose can then be metabolized, primarily via glycolysis. Pyruvate is shuttled into the mitochondria to be metabolized in the tricarboxylic acid (TCA) cycle or converted to lactate and transported out of the cell via monocarboxylate transporters (MCT). Alternatively, glucose can be transported to the vessel wall or parenchymal tissue paracellularly through cell–cell junctions or transcellularly via GLUTs and SGLTs at the cell abluminal surface. In high glucose, endothelial cells take up more glucose and increase glucose metabolism via glycolysis. Some of the excess glycolytic intermediate metabolites are shunted down glycolytic side branch pathways that contribute to endothelial dysfunction, including the polyol, pentose phosphate, hexosamine biosynthetic, and methylglyoxal pathways. Side branch pathway metabolism is further increased by superoxide overproduction from excess mitochondrial metabolism. Excess glucose also increases protein kinase C (PKC) activation, changes microRNA (miRNA) and long non-coding RNA (lncRNA) expression, and increases extracellular vesicle (EV) release while changing EV contents.

Possible Homo sapiens genes, matched automatically to the figure's text: SLC2A1, SLC16A1, MCAT, MCPH1, PRRT2, PRKCA, PRKCB, PRKCD, PRKCE, PRKCG, PRKCH, PRKCI, PRKCQ, PRKCZ, PRKD3
